Organism: Xanthomonas euvesicatoria pv. vesicatoria (strain 85-10) (Xanthomonas campestris pv. vesicatoria)

Sub-pathway: NH(3) and pyruvate from D-alanine
Step 1 of 1: D-amino acid dehydrogenase, gene dadA (XCV3809), UniProt Q3BNX3, EC 1.4.99.-
  a D-alpha-amino acid + A + H2O = a 2-oxocarboxylate + AH2 + NH4(+) [RHEA:18125]
  Cofactors: FAD
  Function: Oxidative deamination of D-amino acids.

Pathway: D-alanine degradation (amino-acid degradation) in Xanthomonas euvesicatoria pv. vesicatoria (strain 85-10) (Xanthomonas campestris pv. vesicatoria).
